ubiquinol-10 biosynthesis (prokaryotic) (MetaCyc pathway)

8 reactions in ModelSEED biochemistry, ordered through shared intermediates.

1. 4-Hydroxybenzoate + all-trans-Decaprenyl diphosphate => PPi + 3-decaprenyl-4-hydroxybenzoate
  4-hydroxybenzoate decaprenyltransferase, rxn21734; EC 2.5.1.39
2. H+ + 3-decaprenyl-4-hydroxybenzoate => CO2 + 2-decaprenylphenol
  RXN-9231.c, rxn25461; EC 4.1.1.-
3. NADPH + O2 + H+ + 2-decaprenylphenol => H2O + NADP + 2-decaprenyl-6-hydroxyphenol
  RXN-9232.c, rxn25462; EC 1.14.13.-
4. S-Adenosyl-L-methionine + 2-decaprenyl-6-hydroxyphenol <=> S-Adenosyl-homocysteine + H+ + 2-methoxy-6-(all-trans-decaprenyl)phenol
  RXN-9233.c, rxn22482; EC 2.1.1.222
5. NADPH + O2 + H+ + 2-methoxy-6-(all-trans-decaprenyl)phenol => H2O + NADP + 2-methoxy-6-all trans-decaprenyl-2-methoxy-1,4-benzoquinol
  RXN-9234.c, rxn25463; EC 1.14.13.-
6. S-Adenosyl-L-methionine + 2-methoxy-6-all trans-decaprenyl-2-methoxy-1,4-benzoquinol <=> S-Adenosyl-homocysteine + H+ + 6-methoxy-3-methyl-2-all-trans-decaprenyl-1,4-benzoquinol
  RXN-9235.c, rxn22110; EC 2.1.1.201
7. O2 + 6-methoxy-3-methyl-2-all-trans-decaprenyl-1,4-benzoquinol + Donor-H2 <=> H2O + Acceptor + 3-demethylubiquinol-10
  RXN-9236.c, rxn25464; EC 1.14.-.-
8. S-Adenosyl-L-methionine + 3-demethylubiquinol-10 <=> S-Adenosyl-homocysteine + H+ + ubiquinol(10)
  3-demethylubiquinone-10 3-O-methyltransferase, rxn22120; EC 2.1.1.64

Classes: Ubiquinol Biosynthesis; Quinol and Quinone Biosynthesis; Cofactor, Prosthetic Group, Electron Carrier, and Vitamin Biosynthesis